ATP2A2 (ATPase, Ca++ transporting, cardiac muscle, slow twitch 2)
Signalling relations curated in SPIKE. Organism: Homo sapiens.

- Member of: ATP2A (family)
- Upstream: MYC activates (+) ATP2A2 by transcription regulation. MYC putative target genes [Zeller 2006, PMID 17093053]
- Interacts with: PTP4A3 (Y2H) [PMID 17145710, 17353931]; TRAF6 (Y2H) [PMID 14743216, 17145710]; TNFRSF1A (Y2H) [PMID 14743216, 17145710]; TNFRSF1B (Y2H) [PMID 14743216, 17145710]; CFTR (Y2H) [PMID 17145710]; PLN (IP) [PMID 16189514]; TRADD (Y2H) [PMID 14743216, 17145710]; S100A1 (IP) [PMID 16189514]; EGFR (Y2H) [PMID 17145710]